Psmd1 (MGI:MGI:1917497)
Organism: Mus musculus
Type: Gene Ontology causal activity model

Annotated activities:
- Psmd1 has protein binding; input Zfand2a [physical interaction: PMID 16973439]
Other statements:
- Psmd1 (part of proteasome complex) [direct assay: PMID 16973439]